Organism: Escherichia coli K-12 MG1655
General function: translation
Specific function: This protein is located at the 30S-50S ribosomal subunit interface. In the 70S ribosome it has been modeled to make two contacts with the 16S rRNA of the 30S subunit forming part of bridges B6 and B8 (PubMed:12809609). In the 3.5 A resolved structures L14 and L19 interact and together make contact with the 16S rRNA (PubMed:16272117). The protein conformation is quite different between the 50S and 70S structures, which may be necessary for translocation.

## Gene Ontology
Function: cytosolic large ribosomal subunit; rRNA binding; structural constituent of ribosome; translation

Protein: 50S ribosomal protein L19 (rplS, b2606, UniProt P0A7K6)